MNXR165350: unspecific monooxygenase

Reaction: formaldehyde (MNXM1364673) + quercetin (MNXM620) + an oxidized flavin (MNXM729100) + H2O (WATER) = a reduced flavin (MNXM728238) + O2 (MNXM735438) + tamarixetin (MNXM740734)
Not balanced or not checked.
Compounds:
- formaldehyde (MNXM1364673; chebi:16842), CH2O, charge 0, SMILES [H]C([H])=O
- quercetin (MNXM620; chebi:57694), C15H9O7, charge -1, SMILES O=C1C(O)=C(C2=CC(O)=C(O)C=C2)OC2=C1C(O)=CC([O-])=C2
- an oxidized flavin (MNXM729100; chebi:60531), C12H8N4O2*, charge -1, SMILES [*]N1C2=CC(C)=C(C)C=C2N=C2C(=O)[N-]C(=O)N=C21
- H2O (WATER; mnx:WATER), H2O, charge 0, SMILES [H]O[H]
- a reduced flavin (MNXM728238; chebi:62787), C12H11N4O2*, charge 0, SMILES [*]N1C2=CC(C)=C(C)C=C2NC2=C1NC(=O)NC2=O
- O2 (MNXM735438; chebi:15379), O2, charge 0, SMILES O=O
- tamarixetin (MNXM740734; chebi:67492), C16H12O7, charge 0, SMILES COC1=C(O)C=C(C2=C(O)C(=O)C3=C(O)C=C(O)C=C3O2)C=C1
EC numbers: 1.14.14.1 (unspecific monooxygenase)

The same reaction in each source database:
- MetaCyc RXN66-589: tamarixetin + a reduced [NADPH-hemoprotein reductase] + dioxygen => quercetin + an oxidized [NADPH-hemoprotein reductase] + formaldehyde + H2O + H+
